Compound: 1,2,3-Trichlorobenzene
KEGG compound C14408

Properties
  Formula: C6H3Cl3
  Exact mass: 179.9300
  Mol weight: 181.44

Cross-references
  CAS: 87-61-6
  PubChem: 17395408
  ChEBI: 35289
  NIKKAJI: J3.538F
